EC 3.4.21.B3: duodenase (BRENDA)
Reaction: proteolytic cleavage of polypeptides to large and stable peptides, preferential cleavage sites: Lys-, Arg-, Tyr-, Phe-, Leu-, -Pro
Class: Hydrolases > Acting on peptide bonds (peptidases) > Serine endopeptidases
Synonyms: ChlD, chymotrypsin-like duodenase, DSD, dual-specificity duodenase, duodenase, duodenase I, duodenase serine protease, duodenase-like protein, granzyme-like protein III

Protein in Bos taurus: BDMD1 (P80219) [Gladysheva 1999, Sokolova 2001, Gladysheva 2001, Zamolodchikova T.S.; Vorotyntseva T.I.; Antonov V.K. 1995, Zamolodchikova T.S.; Vorotyntseva T.I.; Nazimov I.V.; Grishina G.A. 1995, Zamolodchikova 1997, Sokolova 1998, Pemberton 2002, Zamolodchikova 2000, Stoesser 2003, Mirgorodskaya 1996, Makarova 2007]; studied in [Denisenko 2006, Zamolodchikova 2009]
Reaction and mechanism in Bos taurus: proteolytic cleavage of polypeptides to large and stable peptides, preferential cleavage sites: Lys-, Arg-, Tyr-, Phe-, Leu-, -Pro (belongs to the group of Janus-faced proteinases with dual specificity) [Gladysheva 1999]; proteolytic cleavage of polypeptides to large and stable peptides, preferential cleavage sites: Lys-, Arg-, Tyr-, Phe-, Leu-, -Pro (serine protease which has a dual specificity, i.e. both trypsin-like and chymotrypsin-like activities) [Sokolova 2001, Gladysheva 2001, Pemberton 2002]; proteolytic cleavage of polypeptides to large and stable peptides, preferential cleavage sites: Lys-, Arg-, Tyr-, Phe-, Leu-, -Pro (active site serine) [Zamolodchikova T.S.; Vorotyntseva T.I.; Antonov V.K. 1995, Sokolova 1998, Mirgorodskaya 1996]
Natural substrates and products in Bos taurus: polypeptide + H2O -> peptides [Gladysheva 1999, Sokolova 2001, Gladysheva 2001, Zamolodchikova 1997, Sokolova 1998, Pemberton 2002, Zamolodchikova 2000, Stoesser 2003]; polypeptide + H2O -> peptides (enzyme belongs to the serine protease subfamily) [Zamolodchikova T.S.; Vorotyntseva T.I.; Antonov V.K. 1995, Zamolodchikova T.S.; Vorotyntseva T.I.; Nazimov I.V.; Grishina G.A. 1995, Mirgorodskaya 1996]
Substrates and products in Bos taurus: alpha-N-succinyl-Ala-Ala-Pro-Phe-4-nitroanilide + H2O -> alpha-N-succinyl-Ala-Ala-Pro-Phe + 4-nitroaniline [Gladysheva 1999, Gladysheva 2001, Sokolova 1998]; alpha-N-succinyl-Val-Pro-Phe-4-nitroanilide + H2O -> alpha-N-succinyl-Val-Pro-Phe + 4-nitroaniline [Gladysheva 1999, Sokolova 2001, Sokolova 1998]; alpha-N-tosyl-Gly-Pro-Lys-4-nitroanilide + H2O -> alpha-N-tosyl-Gly-Pro-Lys + 4-nitroaniline [Sokolova 2001, Gladysheva 2001, Zamolodchikova 1997]; angiotensinogen-(1-14) + H2O -> fragments of angiotensinogen-(1-14) [Sokolova 2001]; glucagon + H2O -> fragments of glucagon [Sokolova 2001]; human proinsulin + H2O -> fragments of human proinsulin (cleaved bonds, overview) [Sokolova 2001]; melittin + H2O -> fragments of melittin [Sokolova 2001]; alpha-N-acetyl-Leu-Leu-Arg-4-nitroanilide + H2O -> alpha-N-acetyl-Leu-Leu-Arg + 4-nitroaniline [Zamolodchikova T.S.; Vorotyntseva T.I.; Antonov V.K. 1995]; alpha-N-acetyl-Leu-Lys-Arg-4-nitroanilide + H2O -> alpha-N-acetyl-Leu-Lys + Arg + 4-nitroaniline [Zamolodchikova T.S.; Vorotyntseva T.I.; Antonov V.K. 1995]; alpha-N-benzyloxycarbonyl-Ala-Ala-Ala-Arg-4-nitroanilide + H2O -> alpha-N-benzyloxycarbonyl-Ala-Ala-Ala-Arg + 4-nitroaniline [Zamolodchikova T.S.; Vorotyntseva T.I.; Antonov V.K. 1995]; alpha-N-benzyloxycarbonyl-Ala-Ala-Ile-Arg-Arg-4-nitroanilide + H2O -> alpha-N-benzyloxycarbonyl-Ala-Ala-Ile-Arg-Arg + 4-nitroaniline [Zamolodchikova T.S.; Vorotyntseva T.I.; Antonov V.K. 1995]; alpha-N-succinyl-Ala-Ala-Phe-4-nitroanilide + H2O -> alpha-N-succinyl-Ala-Ala-Phe + 4-nitroaniline [Zamolodchikova T.S.; Vorotyntseva T.I.; Antonov V.K. 1995, Sokolova 1998]; bovine serum albumin + H2O -> fragments of bovine serum albumin (enzyme cleaves the bonds Phe26-Ser27, Lys40-Leu41, Lys63-Ser64, Lys209-Ala210, Lys230-Leu231, Lys237-Val238, and Tyr409-Thr410) [Zamolodchikova T.S.; Vorotyntseva T.I.; Antonov V.K. 1995]; FMRF-NH2 + H2O -> ? [Zamolodchikova T.S.; Vorotyntseva T.I.; Antonov V.K. 1995]; glucagon + H2O -> fragments of glucagon (enzyme cleaves the bonds Lys12-Arg13 and Arg18-Ala19) [Zamolodchikova T.S.; Vorotyntseva T.I.; Antonov V.K. 1995]; LEEELKPLEEVLNL + H2O -> LEEELKPL + EEVLNL [Zamolodchikova T.S.; Vorotyntseva T.I.; Antonov V.K. 1995]; polypeptide + H2O -> peptides [Zamolodchikova T.S.; Vorotyntseva T.I.; Antonov V.K. 1995, Mirgorodskaya 1996]; porcine proinsulin + H2O -> fragments of porcine proinsulin (enzyme cleaves the bonds Lys-29-Thr30, Arg31-Arg32, Arg32-Glu33, Leu56-Ala57, Lys64-Arg65, and Arg66-Gly67) [Zamolodchikova T.S.; Vorotyntseva T.I.; Antonov V.K. 1995]
Substrates and products in Bos taurus: polypeptide + H2O -> peptides (enzyme shows very broad substrate specificity due to absence of the SH-bridge at residues 191 and 220, chymotrypsinogen numbering, with retention of normal catalytic activity compared to other serine proteases, similar to granzyme-like proteases) [Zamolodchikova T.S.; Vorotyntseva T.I.; Nazimov I.V.; Grishina G.A. 1995]; alpha-N-benzoyl-Val-Gly-Arg-4-nitroanilide + H2O -> alpha-N-benzoyl-Val-Gly-Arg + 4-nitroaniline [Zamolodchikova 1997]; alpha-N-succinyl-Ser-Pro-Lys-4-nitroanilide + H2O -> alpha-N-succinyl-Ser-Pro-Lys + 4-nitroaniline [Zamolodchikova 1997]; alpha-N-succinyl-Ser-Thr-Pro-Lys-4-nitroanilide + H2O -> alpha-N-succinyl-Ser-Thr-Pro-Lys + 4-nitroaniline [Zamolodchikova 1997]; alpha-N-succinyl-Thr-Pro-Lys-4-nitroanilide + H2O -> alpha-N-succinyl-Thr-Pro-Lys + 4-nitroaniline [Zamolodchikova 1997]; alpha-N-t-butoxycarbonyl-Gly-Phe-Arg-4-nitroanilide + H2O -> N-t-butoxycarbonyl-Gly-Phe-Arg + 4-nitroaniline [Zamolodchikova 1997]; angiotensin II + H2O -> fragments of angiotensin II (enzyme cleaves bond between residues 2-3 and 4-5) [Zamolodchikova 1997]; angiotensinogen-(1-14) + H2O -> fragments of angiotensinogen-(1-14) (enzyme cleaves bond between residues 8-9) [Zamolodchikova 1997]; bovine duodenase + H2O -> fragments of bovine duodenase (enzyme cleaves bond between residues 14-15, 17-18, 63-64, 70-71, 110-111, 138-139, 157-158, 162-163, 174-175 and 197-198) [Zamolodchikova 1997]; bovine serum albumin + H2O -> fragments of bovine serum albumin (enzyme cleaves bond between residues 27-28, 41-42, 64-65, 210-211, 223-224, 231-232, 238-239, and 409-410) [Zamolodchikova 1997]; Escherichia coli La-protease + H2O -> fragments of Escherichia coli La-protease (enzyme cleaves bond between residues 219-220 and 239-240) [Zamolodchikova 1997]; glucagon + H2O -> fragments of glucagon (enzyme cleaves bond between residues 12-13 and 18-19) [Zamolodchikova 1997]; human gamma-interferon + H2O -> fragments of human gamma-interferon (enzyme cleaves bond between residues 69-70) [Zamolodchikova 1997]; human interleukin II-(59-79) + H2O -> fragments of human interleukin II-(59-79) (enzyme cleaves bond between residues 66-67) [Zamolodchikova 1997]; LVTQEVSPKIVGGS + H2O -> LVTQEVSPK + IVGGS [Zamolodchikova 1997]; melittin + H2O -> fragments of melittin (enzyme cleaves bond between residues 6-7, 7-8, 9-10, and 22-23) [Zamolodchikova 1997]; Naja naja oxiana neurotoxin II + H2O -> fragments of Naja naja oxiana neurotoxin II (enzyme cleaves bond between residues 15-16, 26-27, 44-45, and 32-33) [Zamolodchikova 1997]
Substrates and products in Bos taurus: porcine proinsulin + H2O -> fragments of porcine proinsulin (enzyme cleaves bond between residues 29-30, 31-32, 32-33, 56-57, 64-65 and 66-67) [Zamolodchikova 1997]; surfagon + H2O -> fragments of surfagon (enzyme cleaves bond between residues 3-4) [Zamolodchikova 1997]; alpha-N-succinyl-Ala-Ala-Pro-Leu-4-nitroanilide + H2O -> alpha-N-succinyl-Ala-Ala-Pro-Leu + 4-nitroaniline [Sokolova 1998]; alpha-N-succinyl-Gly-Gly-Phe-4-nitroanilide + H2O -> alpha-N-succinyl-Gly-Gly-Phe + 4-nitroaniline [Sokolova 1998]; bovine proenteropeptidase + H2O -> enteropeptidase fragments (inactive protease substrate from bovine duodenal mucosa, recombinant 150 kDa glycoprotein; product: activated protease, cleaved into 2 fragments corresponding to heavy and light chain of the enteropeptidase, 130-140 kDa and 43 kDa) [Zamolodchikova 2000]; melittin + H2O -> fragments of melittin (leaved sites, specificity, overview) [Mirgorodskaya 1996]; Bovine serum albumin + H2O -> ? [Denisenko 2006]; N-succinyl-Ala-Ala-Pro-Phe 4-nitroanilide + H2O -> N-succinyl-Ala-Ala-Pro-Phe + 4-nitroaniline [Denisenko 2006]; N-succinyl-Thr-Pro-Lys-p-nitroanilide + H2O -> ? [Denisenko 2006]; tosyl-Gly-Pro-Arg-p-nitroanilide + H2O -> tosyl-Gly-Pro-Arg + p-nitroaniline [Denisenko 2006]; tosyl-Gly-Pro-Lys-p-nitroanilide + H2O -> ? [Denisenko 2006]; protease-activated receptor-1 + H2O -> (not stated) [Makarova 2007]; tosyl-Gly-Pro-Lys-p-nitroanilide + H2O -> tosyl-Gly-Pro-Lys + p-nitroaniline [Makarova 2007]
Inhibitors (-) in Bos taurus: Bowman Birk soybean inhibitor (the enzyme binds to the antichymotrypsin site of the inhibitor) [Gladysheva 1999]; Kunitz type soybean trypsin inhibitor [Gladysheva 1999]; Bowman Birk soybean inhibitor [Gladysheva 2001, Sokolova 1998]; Human alpha1-proteinase inhibitor (suicide mechanism, regulatory effect) [Gladysheva 2001]; alpha-N-tosyl-L-lysine chloromethane (inhibitory effect on chymotrypsin-like and trypsin-like activity) [Zamolodchikova T.S.; Vorotyntseva T.I.; Antonov V.K. 1995]; diisopropylphosphofluoridate (irreversible inhibition) [Zamolodchikova T.S.; Vorotyntseva T.I.; Antonov V.K. 1995]; inhibitor-chymotrypsin complex (no inhibition of trypsin-like and chymotrypsin-like activity by EDTA, Ca2+, and benzamidine) [Zamolodchikova T.S.; Vorotyntseva T.I.; Antonov V.K. 1995]; Kunitz type soybean trypsin inhibitor (inhibitory effect on chymotrypsin-like and trypsin-like activity) [Zamolodchikova T.S.; Vorotyntseva T.I.; Antonov V.K. 1995]; phenylmethanesulfonyl fluoride (irreversible inhibition) [Zamolodchikova T.S.; Vorotyntseva T.I.; Antonov V.K. 1995, Sokolova 1998]; Trypsin inhibitor (from bovine lungs, from Lima beans, inhibitory effect on chymotrypsin-like and trypsin-like activity) [Zamolodchikova T.S.; Vorotyntseva T.I.; Antonov V.K. 1995]; phenylmethanesulfonyl fluoride [Zamolodchikova T.S.; Vorotyntseva T.I.; Nazimov I.V.; Grishina G.A. 1995]; alpha-N-tosyl-L-lysine chloromethane [Sokolova 1998]; chymostatin [Sokolova 1998]; chymotrypsin inhibitor (form I and II from potato, from kidney bean) [Sokolova 1998]; diisopropylphosphofluoridate (complete inhibition, irreversible inhibition) [Sokolova 1998]; EDTA (weak inhibition at high concentration) [Sokolova 1998]; o-phenanthroline (weak) [Sokolova 1998]; Trypsin inhibitor (from tree-thorned acacia, from kidney bean, from soybean, from Lima beans) [Sokolova 1998]; white ovomucoid (from chicken egg) [Sokolova 1998]; Trypsin inhibitor (from soybean) [Pemberton 2002]; Human alpha2-macroglobulin (complete inhibition in less than 30 s at equimolar ratio of the inhibitor and enzyme) [Denisenko 2006]; soybean Bauman-Birk protease inhibitor 40% reduced activity in the presence of 0.6 mM [Makarova 2007]; alpha1-antitrypsin [Zamolodchikova 2009]; antichymotrypsin [Zamolodchikova 2009]; antichymotrypsin P2-P3' [Zamolodchikova 2009]; antichymotrypsin P3-P4' [Zamolodchikova 2009]; antichymotrypsin P4-P3' [Zamolodchikova 2009]; antichymotrypsin P6-P4' [Zamolodchikova 2009]
Ki in Bos taurus: 0.0000027-0.000004 mM for Bowman Birk soybean inhibitor (pH 8.0, 25°C) [Gladysheva 1999]; 0.00004 mM for Kunitz type soybean trypsin inhibitor (pH 8.0, 25°C) [Gladysheva 1999]; 0.0004 mM for Bowman Birk soybean inhibitor-trypsin complex (pH 8.0, 25°C) [Gladysheva 1999]; 0.000013 mM for Human alpha1-proteinase inhibitor (pH 8.0, 25°C) [Gladysheva 2001]; 0.002 mM for Kunitz soybean trypsin inhibitor (pH 8.0, 37°C) [Zamolodchikova T.S.; Vorotyntseva T.I.; Antonov V.K. 1995]; 0.000013 mM for alpha1-antitrypsin (in 0.01 M acetate buffer, pH 4.5, at 25°C) [Zamolodchikova 2009]; 0.00033 mM for antichymotrypsin P2-P3' (in 0.01 M acetate buffer, pH 4.5, at 25°C) [Zamolodchikova 2009]; 0.00043 mM for antichymotrypsin P4-P3' (in 0.01 M acetate buffer, pH 4.5, at 25°C) [Zamolodchikova 2009]; 0.0019 mM for antichymotrypsin P3-P4' (in 0.01 M acetate buffer, pH 4.5, at 25°C) [Zamolodchikova 2009]; 0.033 mM for antichymotrypsin P6-P4' (in 0.01 M acetate buffer, pH 4.5, at 25°C) [Zamolodchikova 2009]
KM in Bos taurus: 0.027 mM for angiotensinogen-(1-14) (pH 8.9, 37°C) [Sokolova 2001]; 0.03 mM for angiotensinogen-(1-14) (pH 8.0, 37°C) [Sokolova 2001]; 0.042 mM for angiotensinogen-(1-14) (pH 8.9, 37°C) [Sokolova 2001]; 0.37 mM for alpha-N-tosyl-Gly-Pro-Lys-4-nitroanilide (pH 8.0, 25°C) [Gladysheva 2001]; 0.56 mM for alpha-N-succinyl-Ala-Ala-Pro-Phe-4-nitroanilide (pH 8.0, 25°C) [Gladysheva 2001]; 0.1 mM for FMRF-NH2 (pH 8.0, 37°C <2>) [Zamolodchikova T.S.; Vorotyntseva T.I.; Antonov V.K. 1995]; 0.28 mM for alpha-N-benzyloxycarbonyl-Ala-Ala-Ala-Arg-4-nitroanilide (pH 8.0, 37°C) [Zamolodchikova T.S.; Vorotyntseva T.I.; Antonov V.K. 1995]; 0.8 mM for alpha-N-succinyl-Ala-Ala-Phe-4-nitroanilide (pH 8.0, 37°C) [Zamolodchikova T.S.; Vorotyntseva T.I.; Antonov V.K. 1995]; 1 mM for LEEELKPLEEVLNL (pH 8.0, 37°C) [Zamolodchikova T.S.; Vorotyntseva T.I.; Antonov V.K. 1995]; 1.1 mM for alpha-N-benzyloxycarbonyl-Ala-Ala-Ala-Arg-4-nitroanilide (pH 8.0, 37°C) [Zamolodchikova T.S.; Vorotyntseva T.I.; Antonov V.K. 1995]; 3.2 mM for alpha-N-acetyl-Leu-Lys-Arg-4-nitroanilide (pH 8.0, 37°C) [Zamolodchikova T.S.; Vorotyntseva T.I.; Antonov V.K. 1995]; 10.4 mM for alpha-N-acetyl-Leu-Leu-Arg-4-nitroanilide (pH 8.0, 37°C) [Zamolodchikova T.S.; Vorotyntseva T.I.; Antonov V.K. 1995]; 0.087 mM for LVTQEVSPKIVGGS (pH 8.0, 37°C) [Zamolodchikova 1997]; 0.2 mM for alpha-N-t-butoxycarbonyl-Gly-Phe-Arg-4-nitroanilide (pH 8.0, 37°C) [Zamolodchikova 1997]; 0.39 mM for alpha-N-succinyl-Ser-Thr-Pro-Lys-4-nitroanilide (pH 8.0, 37°C) [Zamolodchikova 1997]; 0.54 mM for alpha-N-benzoyl-Val-Gly-Arg-4-nitroanilide (pH 8.0, 37°C) [Zamolodchikova 1997]; 1 mM for alpha-N-succinyl-Ser-Pro-Lys-4-nitroanilide (pH 8.0, 37°C) [Zamolodchikova 1997]; 1.1 mM for alpha-N-succinyl-Ala-Ala-Pro-Phe-4-nitroanilide (pH 8.0, 37°C) [Sokolova 1998]; 1.1 mM for alpha-N-succinyl-Ala-Ala-Pro-Leu-4-nitroanilide (pH 8.0, 37°C) [Sokolova 1998]; 1.2 mM for alpha-N-succinyl-Val-Pro-Phe-4-nitroanilide (pH 8.0, 37°C) [Sokolova 1998]; 1.3 mM for alpha-N-succinyl-Ala-Ala-Phe-4-nitroanilide (pH 8.0, 37°C) [Sokolova 1998]; 1.5 mM for alpha-N-succinyl-Gly-Gly-Phe-4-nitroanilide (pH 8.0, 37°C) [Sokolova 1998]
kcat in Bos taurus: 33 s-1 for alpha-N-succinyl-Val-Pro-Phe-4-nitroanilide (pH 8.0, 37°C) [Sokolova 2001]; 126 s-1 for angiotensinogen-(1-14) (pH 8.9, 37°C) [Sokolova 2001]; 168 s-1 for alpha-N-succinyl-Val-Pro-Phe-4-nitroanilide (pH 8.0, 37°C) [Sokolova 2001, Sokolova 1998]; 186 s-1 for angiotensinogen-(1-14) (pH 8.0, 37°C) [Sokolova 2001]; 9 s-1 for alpha-N-succinyl-Ala-Ala-Pro-Phe-4-nitroanilide (pH 8.0, 25°C) [Gladysheva 2001]; 0.6 s-1 for alpha-N-acetyl-Leu-Leu-Arg-4-nitroanilide (pH 8.0, 37°C) [Zamolodchikova T.S.; Vorotyntseva T.I.; Antonov V.K. 1995]; 1.2 s-1 for alpha-N-acetyl-Leu-Lys-Arg-4-nitroanilide (pH 8.0, 37°C) [Zamolodchikova T.S.; Vorotyntseva T.I.; Antonov V.K. 1995]; 3.6 s-1 for alpha-N-succinyl-Ala-Ala-Phe-4-nitroanilide (pH 8.0, 37°C) [Zamolodchikova T.S.; Vorotyntseva T.I.; Antonov V.K. 1995]; 4.2 s-1 for FMRF-NH2 (pH 8.0, 37°C) [Zamolodchikova T.S.; Vorotyntseva T.I.; Antonov V.K. 1995]; 14.4 s-1 for alpha-N-benzyloxycarbonyl-Ala-Ala-Ala-Arg-4-nitroanilide (pH 8.0, 37°C) [Zamolodchikova T.S.; Vorotyntseva T.I.; Antonov V.K. 1995]; 60 s-1 for LEEELKPLEEVLNL (pH 8.0, 37°C) [Zamolodchikova T.S.; Vorotyntseva T.I.; Antonov V.K. 1995]; 6 s-1 for alpha-N-benzoyl-Val-Gly-Arg-4-nitroanilide (pH 8.0, 37°C) [Zamolodchikova 1997]; 24 s-1 for alpha-N-t-butoxycarbonyl-Gly-Phe-Arg-4-nitroanilide (pH 8.0, 37°C) [Zamolodchikova 1997]; 84 s-1 for LVTQEVSPKIVGGS (pH 8.0, 37°C) [Zamolodchikova 1997]; 156 s-1 for alpha-N-succinyl-Ser-Pro-Lys-4-nitroanilide (pH 8.0, 37°C) [Zamolodchikova 1997]; 438 s-1 for alpha-N-succinyl-Ser-Thr-Pro-Lys-4-nitroanilide (pH 8.0, 37°C) [Zamolodchikova 1997]; 1.2 s-1 for alpha-N-succinyl-Ala-Ala-Pro-Leu-4-nitroanilide (pH 8.0, 37°C) [Sokolova 1998]; 3.6 s-1 for alpha-N-succinyl-Gly-Gly-Phe-4-nitroanilide (pH 8.0, 37°C) [Sokolova 1998]; 13.8 s-1 for alpha-N-succinyl-Ala-Ala-Phe-4-nitroanilide (pH 8.0, 37°C) [Sokolova 1998]; 68.4 s-1 for alpha-N-succinyl-Ala-Ala-Pro-Phe-4-nitroanilide (pH 8.0, 37°C) [Sokolova 1998]
Specific activity in Bos taurus: 53 µmol/min/mg (purified enzyme, substrate Ac-Leu-Lys-Arg-4-nitroanilide) [Zamolodchikova T.S.; Vorotyntseva T.I.; Antonov V.K. 1995]; 0.162 µmol/min/mg (purified enzyme) [Sokolova 1998]
Localisation in Bos taurus: Golgi apparatus [Zamolodchikova 1997]; rough endoplasmic reticulum [Zamolodchikova 1997]; secretory granule [Zamolodchikova 1997]
Source tissue in Bos taurus: duodenum [Gladysheva 1999, Gladysheva 2001, Zamolodchikova T.S.; Vorotyntseva T.I.; Antonov V.K. 1995, Zamolodchikova T.S.; Vorotyntseva T.I.; Nazimov I.V.; Grishina G.A. 1995, Zamolodchikova 1997, Sokolova 1998, Makarova 2007]; mucosa [Zamolodchikova T.S.; Vorotyntseva T.I.; Antonov V.K. 1995, Zamolodchikova T.S.; Vorotyntseva T.I.; Nazimov I.V.; Grishina G.A. 1995, Zamolodchikova 1997, Sokolova 1998, Pemberton 2002, Mirgorodskaya 1996]; Brunner's gland (excretory duct) [Zamolodchikova 1997]; epithelium (secretory cells of Brunner's gland) [Zamolodchikova 1997]; epithelium [Pemberton 2002]; fibroblast (from pulmonary artery) [Pemberton 2002]; jejunum (intestinal mucosa) [Pemberton 2002]; lamina propria [Pemberton 2002]; lung (around brochioles and within alveolar septa) [Pemberton 2002]; mast cell (spindle or stellate-shaped, located pricipally in the lamina propria and submucosa) [Pemberton 2002]; pulmonary artery endothelial cell (fibroblast) [Pemberton 2002]; Brunner's gland [Zamolodchikova 2000]; duodenum (exclusive) [Mirgorodskaya 1996]; gastric mucosa [Denisenko 2006]; duodenal mucosa [Zamolodchikova 2009]
Subunits in Bos taurus: monomer (1 * 29000, SDS-PAGE) [Zamolodchikova T.S.; Vorotyntseva T.I.; Antonov V.K. 1995]; monomer (1 * 29060, amino acid sequence determination, without sugar chain) [Zamolodchikova T.S.; Vorotyntseva T.I.; Nazimov I.V.; Grishina G.A. 1995]; monomer [Zamolodchikova 1997]; monomer (1 * 23000-24000, nonreducing SDS-PAGE, 1 * 27000-28000, reducing SDS-PAGE) [Sokolova 1998]
Molecular weight in Bos taurus: 29000 Da (gel filtration) [Zamolodchikova T.S.; Vorotyntseva T.I.; Antonov V.K. 1995]; 29060 Da (amino acid sequence determination, without sugar chain) [Zamolodchikova T.S.; Vorotyntseva T.I.; Nazimov I.V.; Grishina G.A. 1995]; 24970 Da (mass spectrometry) [Sokolova 1998]
pH optimum in Bos taurus: 8 [Gladysheva 1999, Zamolodchikova 1997, Zamolodchikova 2000]; 10 (broad optimum at pH 8.0-10.5, maximum at pH 10.0) [Sokolova 1998]
pH range in Bos taurus: 7.9-8.2 [Zamolodchikova T.S.; Vorotyntseva T.I.; Antonov V.K. 1995]
Temperature optimum in Bos taurus: 25 °C [Gladysheva 1999]; 37 °C [Zamolodchikova T.S.; Vorotyntseva T.I.; Antonov V.K. 1995, Zamolodchikova T.S.; Vorotyntseva T.I.; Nazimov I.V.; Grishina G.A. 1995, Zamolodchikova 1997, Zamolodchikova 2000]
pI in Bos taurus: 10 [Zamolodchikova T.S.; Vorotyntseva T.I.; Nazimov I.V.; Grishina G.A. 1995]; 10 (above) [Sokolova 1998]
pH stability in Bos taurus: 3-10 (stable) [Sokolova 1998]
Thermal stability in Bos taurus: 37 °C (10 min, in solution at neutral pH, loss of 30% activity) [Sokolova 1998]; 70 °C (stable up to) [Sokolova 1998]
Stability in Bos taurus: methanol 1% v/v stabilizes the purified enzyme [Sokolova 1998]
Storage in Bos taurus: -20°C, purified enzyme, in water stable for at least 1 year, lyophilized stable for several months [Sokolova 1998]
Crystal structure in Bos taurus: hanging-drop vapour-diffusion method, protein solution: 10 mg/ml, 50 mM K/Na phosphate, pH 6.7, 1 mM NaN3, 10-14% polyethylene glycol 3350, 4°C, three-dimensional structure determination by X-ray diffraction and analysis [Zamolodchikova 1997]
Purification in Bos taurus: to homogeneity [Zamolodchikova T.S.; Vorotyntseva T.I.; Antonov V.K. 1995]; at least 90% purity [Sokolova 1998, Pemberton 2002]; two chromatographic steps [Denisenko 2006]; CM Sepharose FF column chromatography, STI Sepharose 6B column chromatography [Makarova 2007]
Application in Bos taurus: analysis (comparative evaluation of specificity of different proteases can give rise to methods employing new proteases in analytical protein chemistry) [Mirgorodskaya 1996]; biotechnology (comparative evaluation of specificity of different proteases can give rise to methods employing new proteases in biotechnology) [Mirgorodskaya 1996]
Names used in Bos taurus: duodenase I [Gladysheva 1999, Sokolova 2001, Gladysheva 2001, Zamolodchikova T.S.; Vorotyntseva T.I.; Antonov V.K. 1995, Zamolodchikova T.S.; Vorotyntseva T.I.; Nazimov I.V.; Grishina G.A. 1995, Zamolodchikova 1997, Sokolova 1998, Pemberton 2002, Zamolodchikova 2000, Stoesser 2003, Mirgorodskaya 1996]; duodenase serine protease [Gladysheva 1999, Sokolova 2001, Gladysheva 2001, Zamolodchikova T.S.; Vorotyntseva T.I.; Antonov V.K. 1995, Zamolodchikova T.S.; Vorotyntseva T.I.; Nazimov I.V.; Grishina G.A. 1995, Zamolodchikova 1997, Sokolova 1998, Pemberton 2002, Zamolodchikova 2000, Stoesser 2003, Mirgorodskaya 1996]; ChlD [Sokolova 2001, Sokolova 1998]; DSD [Sokolova 2001]; dual-specificity duodenase [Sokolova 2001]; chymotrypsin-like duodenase [Sokolova 1998]; duodenase [Stoesser 2003, Denisenko 2006]

Protein in Rattus norvegicus: Q06605, Mcpt10 (Q06606) [Amerik 1993]; Gzmbl3 (Q63224) [Grigorenko 1994]
Natural substrates and products in Rattus norvegicus: polypeptide + H2O -> peptides (enzyme belongs to the serine protease subfamily) [Amerik 1993]; polypeptide + H2O -> peptides [Grigorenko 1994]
Substrates and products in Rattus norvegicus: polypeptide + H2O -> peptides [Amerik 1993]
Source tissue in Rattus norvegicus: duodenum [Amerik 1993]; lung [Amerik 1993]; spleen [Amerik 1993]; duodenum (exclusive expression in) [Grigorenko 1994]
Cloning in Rattus norvegicus: DNA and amino acid sequence determination and analysi [Amerik 1993]; DNA and amino acid sequence determination and analysis [Amerik 1993, Grigorenko 1994]
Names used in Rattus norvegicus: granzyme-like protein III [Grigorenko 1994]

Protein in Homo sapiens: studied in [Zamolodchikova 2013]
Function in Homo sapiens: physiological function (possible participation of duodenase in the cascade of activation of digestive enzymes) [Zamolodchikova 2013]
Source tissue in Homo sapiens: Brunner's gland (epitheliocytes and secretory ducts, absence of enzyme co-localization with cathepsin G in Brunner's glands) [Zamolodchikova 2013]; duodenal mucosa [Zamolodchikova 2013]; duodenum [Zamolodchikova 2013]; epitheliocyte (epitheliocytes of Brunner's glands in human duodenal mucosa) [Zamolodchikova 2013]; immunohistochemic tissue detection of the enzyme, bovine duodenase-specific immunofluorescence but not that of cathepsin G, overview [Zamolodchikova 2013]
Names used in Homo sapiens: duodenase-like protein [Zamolodchikova 2013]

References:
[Gladysheva 1999] Gladysheva, I.P.; Zamolodchikova, T.S.; Sokolova, E.A.; Larionova, N.I. Interaction between duodenase, a proteinase with dual specificity, and soybean inhibitors of Bowman-Birk and Kunitz type (1999), Biochemistry (Moscow), 64, 1244-1249.
[Sokolova 2001] Sokolova, E.A.; Mirgorodskaya, O.A.; Roepstorff, P.; Savelyeva, N.V.; Zamolodchikova, T.S. Comparative study of the action of bovine duodenal proteinases (duodenases) on polypeptide substrates (2001), Biochemistry (Moscow), 66, 62-67.
[Gladysheva 2001] Gladysheva, I.P.; Popykina, N.A.; Zamolodchikova, T.S.; Larionova, N.I. Interaction between duodenase and alpha1-proteinase inhibitor (2001), Biochemistry (Moscow), 66, 682-687.
[Zamolodchikova T.S.; Vorotyntseva T.I.; Antonov V.K. 1995] Zamolodchikova T.S.; Vorotyntseva T.I.; Antonov V.K. Duodenase, a new serine protease of unusual specificity from bovine duodenal mucosa. Purification and properties (1995), Eur. J. Biochem., 227, 866-872.
[Zamolodchikova T.S.; Vorotyntseva T.I.; Nazimov I.V.; Grishina G.A. 1995] Zamolodchikova T.S.; Vorotyntseva T.I.; Nazimov I.V.; Grishina G.A. Duodenase, a new serine protease of unusual specificity from bovine duodenal mucosa. Primary structure of the enzyme (1995), Eur. J. Biochem., 227, 873-879.
[Zamolodchikova 1997] Zamolodchikova, T.S.; Sokolova, E.A.; Alexandrov, S.L.; Mikhaleva, II; Prudchenko, I.A.; Morozov, I.A.; Kononenko, N.V.; Mirgorodskaya, O.A.; Da, U.; Larionova, N.I.; Pozdnev, V.F.; Ghosh, D.; Duax, W.L.; Vorotyntseva, T.I. Subcellular localization, substrate specificity and crystallization of duodenase, a potential activator of enteropeptidase (1997), Eur. J. Biochem., 249, 612-621.
[Sokolova 1998] Sokolova, E.A.; Starkova, N.N.; Vorotyntseva, T.I.; Zamolodchikova, T.S. A serine protease from the bovine duodenal mucosa, chymotrypsin-like duodenase (1998), Eur. J. Biochem., 255, 501-507.
[Pemberton 2002] Pemberton, A.D.; Zamolodchikova, T.S.; Scudamore, C.L.; Chilvers, E.R.; Miller, H.R.; Walker, T.R. Proteolytic action of duodenase is required to induce DNA synthesis in pulmonary artery fibroblasts (2002), Eur. J. Biochem., 269, 1171-1180.
[Amerik 1993] Amerik, Y.A.; Yarovoi, S.V.; Grigorenko, V.G.; Antonov, V.K. Identification, sequence analysis, and characterization of cDNA clones encoding two granzyme-like serine proteinases from rat duodenum (1993), FEBS Lett., 324, 226-230.
[Grigorenko 1994] Grigorenko, V.G.; Yarovoi, S.V.; Paulauskaite, R.; Amerik, A. Cloning of cDNA for granzyme-like protein III, a novel serine proteinase from rat duodenum (1994), FEBS Lett., 342, 278-280.
[Zamolodchikova 2000] Zamolodchikova, T.S.; Sokolova, E.A.; Lu, D.; Sadler, J.E. Activation of recombinant proenteropeptidase by duodenase (2000), FEBS Lett., 466, 295-299.
[Stoesser 2003] Stoesser, G.; Baker, W.; van den Broek, A.; Garcia-Pastor, M.; Kanz, C.; Kulikova, T.; Leinonen, R.; Lin Q.; Lombard, V.; Lopez, R.; Mancuso, R.; Nardone, F.; Stoehr, P.; Tuli, M.A.; Tzouvara, K.; Vaughan, R. The EMBL Nucleotide Sequence Database: major new developments (2003), Nucleic Acids Res., 31, 17-22.
[Mirgorodskaya 1996] Mirgorodskaya, O.; Kazanina, G.; Mirgorodskaya, E.; Vorotyntseva, T.; Zamolodchikova, T.; Alexandrov, S. A comparative study of the specificity of melittin hydrolysis by duodenase, trypsin and plasmin (1996), Protein Pept. Lett., 3, 315-320.
[Denisenko 2006] Denisenko, O.O.; Zamolodchikova, T.S.; Popykina, N.A.; Larionova, N.I. Interaction between human alpha2-macroglobulin and duodenase, a serine proteinase with dual specificity (2006), Biochemistry (MOSCOW), 71, 658-666.
[Makarova 2007] Makarova, A.M.; Zamolodchikova, T.S.; Rumsh, L.D.; Strukova, S.M. Duodenase activates rat peritoneal mast cells via protease-activated receptors of type 1 (2007), Russ. J. Bioorg. Chem., 33, 482-487.
[Zamolodchikova 2009] Zamolodchikova, T.S.; Popykina, N.A.; Gladysheva, I.P.; Larionova, N.I. Effect of reactive center loop structure of antichymotrypsin on inhibition of duodenase activity (2009), Biochemistry, 74, 824-833.
[Zamolodchikova 2013] Zamolodchikova, T.S.; Scherbakov, I.T.; Khrennikov, B.N.; Svirshchevskaya, E.V. Expression of duodenase-like protein in epitheliocytes of Brunners glands in human duodenal mucosa (2013), Biochemistry (Moscow), 78, 954-957.